S1P1 pathway
Signed pathway graph from NCI-PID. Organism: Homo sapiens.
Genes (11): ABCC1, PAK1, PDGFRB, PLCB2, PLCG1, PRRT2, PTGS2, RAC1, S1PR1, SPHK1, VEGFA

ABCC1 activates or gives rise to (+) S1P
ERK1-2 activates or gives rise to (+) ERK1-2-active
PKC activates or gives rise to (+) S1P1/S1P
RAC1/GDP activates or gives rise to (+) PAK1
RhoA/GDP activates or gives rise to (+) RhoA/GTP
VEGFR2 homodimer/VEGFA homodimer activates transcription of (+) S1P1
S1P1 activates or gives rise to (+) S1P1
alphaV/beta3 Integrin promotes (+) endothelial cell migration (process)
calcium-dependent phospholipase C activity activates or gives rise to (+) SPHK1
sphingosine activates or gives rise to (+) S1P
S1P1/S1P is a complex of S1P1, S1P
S1P1/S1P activates or gives rise to (+) RhoA/GTP; PAK1; PLCB2; S1P1/S1P
S1P1/S1P promotes (+) receptor internalization (process)
S1P1/S1P/PDGFB-D/PDGFRB is a complex of PDGFB-D/PDGFRB, S1P1/S1P
S1P1/S1P/Gi is a complex of Gi family, S1P1/S1P
S1P1/S1P/Gi activates or gives rise to (+) ERK1-2-active; PLCG1
S1P1/S1P/Gi promotes (+) negative regulation of cAMP metabolic process (process); negative regulation of T cell proliferation (process)
PDGFB-D/PDGFRB/PLCgamma1 is a complex of PLCG1, PDGFB-D/PDGFRB
PDGFB-D/PDGFRB/PLCgamma1 activates or gives rise to (+) SPHK1
SPHK1 activates or gives rise to (+) S1P
ERK1-2-active activates transcription of (+) PTGS2
PAK1 promotes (+) endothelial cell migration (process)
RhoA/GTP promotes (+) endothelial cell migration (process)